miRNA and lncRNA Expression Networks Modulate Cell Cycle and DNA Repair Inhibition in Senescent Prostate Cells
miRNA and lncRNA Expression Networks Modulate Cell Cycle and DNA Repair Inhibition in Senescent Prostate Cells. Willian A. da Silveira, et al. Genes (Basel). 2022 Feb;13(2):208. PMC8872619, F5

Prostate Cancer KEEG pathway genes being perturbed and regulated by ncRNAs due Cell Senescence. The transcription factor ZEB1 is the target of a large number of ncRNAs. The DE RNA threshold in limma was log 2 Fold Change ≥ |1| and adjusted p-value (FDR) < 0.01. The Prostate Cancer KEGG pathway depiction and impact analysis were generated using iPathwayGuide (Advaita). Blue indicates down-regulated and red up-regulated in senescent cells relative to non-senescent cells. Genes are presented as rectangles, miRNAs as triangles, and lncRNAs as octagons.

Automatic matches of the figure's words to Homo sapiens gene names (unchecked): PTEN, NKX3-1, BCYRN1, BAD, CDK2, DGCR5, ERG, TF, PLAU, CCND1, BCL2, ZEB1, PLAT, TPTEP1, H19
